Ligand: PGE1
Type: metabolite, approved drug

Targets:
1. CatSper1 [CATSPER1] (activator, full agonist, non-selective; pEC50 6.3; human; PMID 21412339)
2. CatSper2 [CATSPER2] (activator, full agonist; pEC50 6.3; human; PMID 21412339)
3. CatSper3 [CATSPER3] (activator, full agonist; pEC50 6.3; human; PMID 21412339)
4. CatSper4 [CATSPER4] (activator, full agonist; pEC50 6.3; human; PMID 21412339)
5. DP1 receptor [PTGDR] (agonist, full agonist; pKi 7.3; human; PMID 9579725)
6. EP1 receptor [Ptger1] (agonist, full agonist; pKi 7.0; rat; PMID 9537820)
7. EP1 receptor [Ptger1] (agonist, full agonist; pKi 7.4; mouse; PMID 9313928)
8. EP1 receptor [PTGER1] (agonist, full agonist; pKi 6.8; human; PMID 11999132)
9. EP2 receptor [Ptger2] (agonist, full agonist; pKi 8.0; rat; PMID 9537820)
10. EP2 receptor [PTGER2] (agonist, full agonist; pKi 8.0; human; PMID 8163486)
11. EP2 receptor [Ptger2] (agonist, full agonist; pKi 8.0; mouse; PMID 9313928)
12. EP3 receptor [Ptger3] (agonist, full agonist; pKi 9.0; rat; PMID 9537820)
13. EP3 receptor [Ptger3] (agonist, full agonist; pKi 9.0; mouse; PMID 9313928)
14. EP3 receptor [Ptger3] (agonist, full agonist; pEC50 9.3; rat; EP3α isoform; PMID 9537820)
15. EP4 receptor [Ptger4] (agonist, full agonist; pKi 8.7; mouse; PMID 9313928)
16. EP4 receptor [Ptger4] (agonist, full agonist; pKi 9.2; rat; PMID 9537820)
17. EP4 receptor [PTGER4] (agonist, full agonist; pKi 8.8; human; PMID 10952683)
18. EP4 receptor [PTGER4] (agonist, full agonist; pEC50 9.5; human; PMID 19584306)
19. IP receptor [Ptgir] (agonist, full agonist; pKi 7.5; mouse; PMID 9313928)
20. IP receptor [PTGIR] (agonist, full agonist; pKi 6.5-6.8; human; PMID 11454473, 17704830)